Psmg1: innate immunity interactions
Curated in InnateDB. Organism: Mus musculus.

- Tal1 interacts with Psmg1 (physical association; Psmg1 dna). chromatin immunoprecipitation assay, hematopoietic progenitor cell, hematopoietic cell line, PMID 19346495